Pathway figure: Overview of the likely epigenetic interactions in the paqr-2 pathway based on published work prior to the present study
Paper: Evolutionarily conserved long-chain Acyl-CoA synthetases regulate membrane composition and fluidity. Mario Ruiz, et al. eLife. 2019;8:e47733. PMC6901333, SF1_1

Caption: Loss-of-function mutation in the red-colored proteins and gain-of-function mutations in the green-colored proteins act as paqr-2 mutant suppressors. Note that there are likely two separate fluidity-promoting outputs of PAQR-2 signaling: one output promotes desaturase transcription while the other output regulates incorporation of PUFAs into phospholipids. Several previously showed that many paqr-2 suppressor mutations act by promoting desaturase upregulation, either via either SBP-1::MDT-15 or NHR-49::MDT-15 (; ; ; ). In contrast, prior to this work only loss-of-function alleles of fld-1 had so far been identified as paqr-2 mutant suppressors that act as regulators of PUFA incorporation ().
